Pathway figure: Model of cyanide assimilation in plants
Paper: Cyanogen Metabolism in Cassava Roots: Impact on Protein Synthesis and Root Development. Tawanda Zidenga, et al. Front Plant Sci. 2017;8:220. PMC5323461, F1

Caption: Model of cyanide assimilation in plants. CAS converts cyanide released from the cyanogen linamarin, to cyanoalanine plus hydrogen sulfide in the presence of cysteine. Cyanoalanine is converted by a nitrilase to asparagine, which is then converted to aspartate and ammonia by asparaginase. In this way, cyanide nitrogen can be incorporated into the free amino acid pool of the plant. An alternative pathway (red arrow) can potentially result in cyanide detoxified to thiocyanate by rhodanese.
